tanespimycin
Mus musculus, Comparative Toxicogenomics Database, MeSH C112765

Tanespimycin results in decreased expression of protein:
- Hspd1 (PMID 23144451)
- Pgr (PMID 11448926)

Interactions in context:
- tanespimycin inhibits the reaction [2-chloroethyl ethyl sulfide results in increased cleavage of CASP3 protein] (PMID 37914412)
- tanespimycin inhibits the reaction [oxophenylarsine results in increased cleavage of CASP3 protein] (PMID 37914412)
- tanespimycin inhibits the reaction [oxophenylarsine results in increased expression of CHIL3 mRNA] (PMID 37914412)
- tanespimycin inhibits the reaction [oxophenylarsine results in increased expression of CSF3 mRNA] (PMID 37914412)
- tanespimycin inhibits the reaction [2-chloroethyl ethyl sulfide results in increased expression of IL6 protein] (PMID 37914412)
- tanespimycin inhibits the reaction [oxophenylarsine results in increased expression of IL6 protein] (PMID 37914412)
- tanespimycin inhibits the reaction [2-chloroethyl ethyl sulfide results in increased expression of NLRP3 protein] (PMID 37914412)
- tanespimycin inhibits the reaction [oxophenylarsine results in increased expression of NLRP3 protein] (PMID 37914412)

Effects on cell and tissue processes:
- tanespimycin inhibits the reaction [2-chloroethyl ethyl sulfide results in increased apoptotic process], in Skin (PMID 37914412)
- tanespimycin inhibits the reaction [oxophenylarsine results in increased apoptotic process], in Skin (PMID 37914412)
- tanespimycin inhibits the reaction [2-chloroethyl ethyl sulfide results in increased leukocyte migration involved in inflammatory response], in Skin (PMID 37914412)
- tanespimycin inhibits the reaction [oxophenylarsine results in increased leukocyte migration involved in inflammatory response], in Skin (PMID 37914412)
- tanespimycin inhibits the reaction [muconaldehyde results in increased positive regulation of vascular permeability], in Heart, Microvessels, Endothelial Cells, Cells, Cultured (PMID 40300100)
